Gene cluster studied by experiment.
Organism: Bacteroides thetaiotaomicron
Genome: AE015928.1 , 1588730-1600485
Loci: BT1278-BT1285
Evidence: microarray, qPCR
PMID: 18996345

Genes in order:

BT_1278, 1-552 (+): transcription factor, GerE
BT_1279, 612-1598 (+): signal transduction protein, FecR
BT_1280, 1796-5128 (+): transporter, TC 1.B.14.6.13
BT_1281, 5142-6737 (+): transporter, TC 8.A.46.2.2
BT_1282, 6761-7744 (+): conserved hypothetical protein
BT_1283, 7763-9085 (+): putative patatin-like protein
BT_1284, 9113-10639 (+): CAZyme, GH18
BT_1285, 10836-11756 (+): CAZyme, GH18

Name of this entry: mucin degradation locus of Bacteroides thetaiotaomicron (PUL0465).